Relations of Homo sapiens BCKDHB in PathBank, through Pathway Commons
The pairs below are inferred automatically from reactions and complexes. Any citations are for those, not for the pair itself.

BCKDHB catalyses a step that follows the step catalysed by ACAA2 [PMID 1429740, 2188967, 2699399, 2914958, 4721607, 7649996 and 17 more]; ALAS1 [PMID 1429740, 1939222, 2095458, 2188967, 2263504, 2365818 and 10 more]; ALDH4A1; CPT2 [PMID 1429740, 1528846, 2365818, 2699399, 2914958, 3718468 and 2 more]; CRAT [PMID 1429740, 2365818, 2699399, 2914958, 3718468, 3759988 and 4 more]; CS [PMID 1429740, 2188967, 2699399, 2914958, 6824331, 7918575 and 11 more]; GCAT [PMID 1429740, 2263504, 2365818, 2699399, 2914958, 3718468 and 3 more]; GLYAT [PMID 657530, 931988, 1429740, 2188967, 2365818, 2699399 and 14 more]; GPAM [PMID 2365818, 3718468, 9621512]; HADH; HADHA [PMID 2188967, 7918575, 10745006, 11839747, 15946682, 19737925]; HADHB [PMID 1429740, 2188967, 2699399, 2914958, 7649996, 7775433 and 16 more]; HSD17B10; MDH2; PPT1; SUCLG1 [PMID 1429740, 2188967, 2699399, 2914958, 7918575, 9665099 and 12 more]; SUCLG2 [PMID 1429740, 2188967, 2699399, 2914958, 7918575, 9665099 and 11 more].
BCKDHB catalyses a step that precedes the step catalysed by ALDH4A1; CRAT [PMID 2699399, 3759988, 9665099, 11257506].